Regulon: SO0193 regulon
Species: Shewanella frigidimarina NCIMB 400
Database: RegPrecise 3
Biological process: Fatty acid metabolism
Regulator family: TetR
Regulator locus tag: Sfri_0121
Regulog: SO0193 - Shewanellaceae
Regulator type: Transcription factor
Regulation mode: repressor
Size: 2 genes in 1 operons
Method: comparative genomics reconstruction; positions are relative to the first gene's start codon

Regulated operons:
- SO0193-lplT. Site: ATTGTGAACGTTGTTTTTTAT at -79 (score 6.1). Genes: SO0193 (Sfri_0121): fatty acid metabolism/phospholipid synthesis transcriptional regulator, TetR family; lplT (Sfri_0122): Lysophospholipid transporter LplT / 2-acylglycerophosphoethanolamine acyltransferase (EC 2.3.1.40) / Acyl-[acyl-carrier-protein] synthetase (EC 6.2.1.20).
